EC 2.1.1.36: tRNA (adenine-N1-)-methyltransferase (BRENDA)
Class: Transferases > Transferring one-carbon groups > Methyltransferases
transferred to EC 2.1.1.217 (tRNA (adenine22-N1)-methyltransferase), EC 2.1.1.218 (tRNA (adenine9-N1)-methyltransferase), EC 2.1.1.219 (tRNA (adenine57-N1/adenine58-N1)-methyltransferase), EC 2.1.1.220 (tRNA (adenine58-N1)-methyltransferase)